Glycolysis in Streptococcus agalactiae serotype III (strain NEM316)

Class: Carbohydrate degradation

Sub-pathway: D-glyceraldehyde 3-phosphate and glycerone phosphate from D-glucose
Step 2 of 4: Glucose-6-phosphate isomerase, gene pgi (gbs0437), UniProt P64195, EC 5.3.1.9
  alpha-D-glucose 6-phosphate = beta-D-fructose 6-phosphate [RHEA:11816]
  Location: Cytoplasm
  Evidence for the pathway: by sequence model
Step 3 of 4: ATP-dependent 6-phosphofructokinase, gene pfkA (gbs0930), UniProt P65696, EC 2.7.1.11
  beta-D-fructose 6-phosphate + ATP = beta-D-fructose 1,6-bisphosphate + ADP + H(+) [RHEA:16109]
  Cofactors: Mg(2+)
  Regulation: Allosterically activated by ADP and other diphosphonucleosides, and allosterically inhibited by phosphoenolpyruvate.
  Location: Cytoplasm
  Evidence for the pathway: by sequence model

Sub-pathway: D-glyceraldehyde 3-phosphate from glycerone phosphate
Step 1 of 1: Triosephosphate isomerase, gene tpiA (gbs0783), UniProt Q8E644, EC 5.3.1.1
  D-glyceraldehyde 3-phosphate = dihydroxyacetone phosphate [RHEA:18585]
  Location: Cytoplasm
  Evidence for the pathway: by sequence model

Sub-pathway: pyruvate from D-glyceraldehyde 3-phosphate
Step 2 of 5: Phosphoglycerate kinase, gene pgk (gbs1809), UniProt Q8E3F0, EC 2.7.2.3
  (2R)-3-phosphoglycerate + ATP = (2R)-3-phospho-glyceroyl phosphate + ADP [RHEA:14801]
  Location: Cytoplasm
  Evidence for the pathway: by sequence model
Step 3 of 5: 2,3-bisphosphoglycerate-dependent phosphoglycerate mutase, gene gpmA (gbs0784), UniProt Q8E643, EC 5.4.2.11
  (2R)-2-phosphoglycerate = (2R)-3-phosphoglycerate [RHEA:15901]
  Function: Catalyzes the interconversion of 2-phosphoglycerate and 3-phosphoglycerate.
  Evidence for the pathway: by sequence model
Step 4 of 5: Enolase, gene eno (gbs0608), UniProt P64080, EC 4.2.1.11
  (2R)-2-phosphoglycerate = phosphoenolpyruvate + H2O [RHEA:10164]
  Cofactors: Mg(2+)
  Location: Cytoplasm. Secreted. Cell surface
  Evidence for the pathway: by sequence model
